Relations of Homo sapiens AOX1 in HumanCyc, through Pathway Commons
The pairs below are inferred automatically from reactions and complexes. Any citations are for those, not for the pair itself.

AOX1 catalyses a step that follows the step catalysed by AOC2 [PMID 8920635, 9653080, 11134050, 11306106, 14709625, 15035803]; AOC3 [PMID 8920635, 9653080, 11134050, 11306106, 14709625, 15035803]; CH25H [PMID 9852097]; COQ7 [PMID 10501970]; DIO1; DIO2 [PMID 10403186, 11108274, 12586771, 18339710, 18821722]; DIO3 [PMID 7593630, 12586771, 12746313, 18339710, 18821722]; MAOA [PMID 8920635, 9653080, 11134050, 11306106, 11812236, 14709625 and 1 more]; MAOB [PMID 8920635, 9653080, 11134050, 11306106, 14709625, 15035803 and 1 more]; MOCOS; MOCS1; PTGS1 [PMID 1907252]; PTGS2 [PMID 7568157, 12391014, 15753205, 16373578]; SCLY; TYR [PMID 11171088]; TYRP1.
AOX1 catalyses a step that precedes the step catalysed by CAT [PMID 43154, 1657986, 6380540, 10666617, 11050152, 11306106 and 3 more]; CH25H [PMID 9852097]; COQ7 [PMID 10501970]; DIO1; DIO2 [PMID 10403186, 11108274, 12586771, 18339710, 18821722]; DIO3 [PMID 7593630, 12586771, 12746313, 18339710, 18821722]; EPX [PMID 43154, 6380540, 10464338, 11050152, 11306106, 14709625]; GPX1 [PMID 43154, 807573, 3457020, 5549561, 8204670, 8428933 and 7 more]; GPX2 [PMID 43154, 807573, 3457020, 6380540, 8428933, 11050152 and 10 more]; GPX3 [PMID 43154, 3619451, 3668526, 11050152, 14709625]; GPX5 [PMID 43154, 11050152, 14709625]; GPX6 [PMID 43154, 11050152, 14709625]; GPX7 [PMID 43154, 11050152, 14709625, 22157330]; GPX8 [PMID 43154, 11050152, 14709625]; LPO [PMID 43154, 11050152, 14709625]; MOCOS; MOCS1; PRDX1 [PMID 43154, 10514471, 11050152, 12161445, 12714747, 14709625 and 4 more]; PRDX2 [PMID 43154, 10514471, 11050152, 14709625, 17519234, 21385867 and 1 more]; PTGS1 [PMID 1907252]; PTGS2 [PMID 7568157, 12391014, 15753205, 16373578]; PXDN [PMID 43154, 11050152, 14709625]; PXDNL [PMID 43154, 11050152, 14709625]; SCLY; TPO [PMID 43154, 11050152, 14709625].
AOX1 catalyses a step that precedes the step catalysed by TYR [PMID 11171088]; TYRP1.
AOX1 controls consumption of acceptor; aldehyde [PMID 14709625]; geranial.
AOX1 controls production of carboxylic acid anion [PMID 14709625]; geranate; hydrogen donor.